FOXM1 (Homo sapiens): relations recorded in Comparative Toxicogenomics Database
Gene-to-gene relations here were derived automatically, often by joining two papers through a shared chemical. They need not mean that one gene acts on the other.

FOXM1 has its expression controlled by BDNF [PMID 33713149]; CDH1 [PMID 22094256]; ESR1 [PMID 20208560, 25210133]; GDNF [PMID 33713149]; HRAS; TGFB3 [PMID 33713149].
FOXM1 has its state changed by ADIPOQ [PMID 19081562, 20208560]; AKR1C3 [PMID 19010312, 20036328, 20208560]; BMP15 [PMID 20208560, 22366471]; BMP2 [PMID 20208560, 23313114]; CGA [PMID 19501113, 20208560, 20378682, 22451503]; CGB3 [PMID 8263139, 18191855, 19368227, 20130263, 20208560, 22429990 and 2 more]; CGB5 [PMID 8263139, 18191855, 19368227, 20130263, 20208560, 22429990 and 2 more]; CGB8 [PMID 8263139, 18191855, 19368227, 20130263, 20208560, 22429990 and 2 more]; COMT [PMID 15288375, 20208560]; CYP19A1 [PMID 9435150, 16024248, 16030167, 16054388, 16569475, 20208560 and 4 more]; CYP1A1 [PMID 20208560, 31374317]; CYP2C19 [PMID 9714305, 20208560]; ESR1 [PMID 16061840, 20208560]; ESRRA [PMID 20208560, 20351196]; FGF8 [PMID 20208560]; FGF9 [PMID 20208560, 22798350]; FSHB [PMID 8263139, 17028438, 18535249, 19081562, 19501113, 20208560 and 12 more]; GDF9 [PMID 20208560, 22366471]; HSD17B1 [PMID 16054388, 18855374, 20208560]; HSD17B12 [PMID 16166196, 17280614, 17641292, 20208560]; HSD17B2 [PMID 16054388, 20208560]; HSD17B4 [PMID 16054388, 20208560]; HSD17B7 [PMID 16054388, 20208560]; IGF1 [PMID 17656051, 19081562, 20208560, 21239528, 21315524, 22798350 and 2 more]; IGF2 [PMID 20208560, 24055520].
FOXM1 has its state changed by LHB [PMID 8263139, 19394185, 20208560, 23433069]; NAMPT [PMID 20208560, 23315983]; PRL [PMID 2943108, 12650681, 20208560]; SULT1E1 [PMID 20208560]; TGFB1 [PMID 18635743, 20208560]; TNF [PMID 16030167, 20208560].
FOXM1 is affected by 17beta-estradiol [PMID 18310284, 19167446, 20208560, 24424067, 25210133, 27592001 and 2 more]; 2,2',4,4'-Tetrabromodiphenyl ether [PMID 30796839]; 2,4-dibromophenyl 2,4,6-tribromophenyl ether [PMID 30796839]; 2-(2-amino-3-methoxyphenyl)chromen-4-one [PMID 33818655]; 2-palmitoylglycerol [PMID 37199045]; 3',5'-cyclic AMP [PMID 33713149]; 5-fluorouracil [PMID 34151400]; Arsenic Trioxide [PMID 23255470, 26705709]; CGP 52608 [PMID 28238834]; Copper [PMID 20971185]; Dasatinib [PMID 20579391]; Delta(9)-tetrahydrocannabinol [PMID 18454173, 29691375]; Enterolactone [PMID 19167446]; FR900359 [PMID 37730182]; Glucose [PMID 32942007]; L-ascorbic acid [PMID 33713149]; N-acetyl-L-cysteine [PMID 22761781]; N-benzyloxycarbonyl-L-leucyl-L-leucyl-L-leucinal [PMID 22094256, 31806706]; Resveratrol [PMID 19167446]; Siomycin A [PMID 27517622]; Vitamin E [PMID 19244175]; acrylamide [PMID 32763439]; aflatoxin B1 [PMID 20106945]; all-trans-retinoic acid [PMID 18230668, 33167477]; arsenite(3-) [PMID 31646340].
FOXM1 is affected by azathioprine [PMID 22623647]; benzo[a]pyrene [PMID 20064835]; benzo[a]pyrene diol epoxide I [PMID 20382639]; bis(2-chloroethyl) sulfide [PMID 25102026]; bisphenol A [PMID 21786754, 30903817, 31601247]; cadmium atom [PMID 31646340, 33818655]; calcitriol [PMID 21592394]; cerium trichloride [PMID 28954213]; cisplatin [PMID 21858171]; citraconic acid [PMID 28289076]; cobalt dichloride [PMID 19320972, 19376846]; copper(II) sulfate [PMID 19549813]; coumarin [PMID 35688186]; coumestrol [PMID 19167446]; cyclosporin A [PMID 20106945, 25562108]; diallyl trisulfide [PMID 34995734]; diazinon [PMID 22964155]; dibutyl phthalate [PMID 36828243]; dicrotophos [PMID 28302478]; doxorubicin [PMID 30031762]; folic acid [PMID 24657277]; fulvestrant [PMID 19016759, 20208560, 31601247, 31646340]; geraniol [PMID 27683099]; harmine [PMID 25751815]; hydrogen peroxide [PMID 12414654, 20044591].
FOXM1 is affected by imatinib methanesulfonate [PMID 27492973]; lead(0) [PMID 28903495]; lucanthone [PMID 21148553]; menadione [PMID 12414654]; methotrexate [PMID 24657277]; niclosamide [PMID 27492973]; nitrogen dioxide [PMID 27206323]; palbociclib [PMID 22094256, 22869556]; paracetamol [PMID 22230336]; paraquat [PMID 23315990]; perfluorononanoic acid [PMID 32588087]; perfluorooctanoic acid [PMID 36326898]; phenethyl isothiocyanate [PMID 26678675]; phytoestrogen [PMID 18310284]; piroxicam [PMID 21858171]; propanal [PMID 26079696]; quercetin [PMID 21632981]; quercetin 3,4'-dimethyl ether [PMID 21229608]; reactive oxygen species [PMID 25800948]; sirolimus [PMID 19016759]; sodium arsenite [PMID 28589171, 29301061]; sulindac sulfide [PMID 16184548]; sunitinib [PMID 31533062]; tamoxifen [PMID 20208560]; tert-butyl hydroperoxide [PMID 12414654, 15336504].
FOXM1 is affected by testosterone [PMID 21592394]; thiostrepton [PMID 22761781]; troglitazone [PMID 19140230]; tunicamycin [PMID 22378314]; valproic acid [PMID 28001369].
FOXM1 is in a complex with ESR1; HDAC1; HDAC2; RORA.